Reaction: PMF [side 1] + (6R)-5,10-methylene-5,6,7,8-tetrahydrofolate [side 1] = PMF [side 2] + (6R)-5,10-methylene-5,6,7,8-tetrahydrofolate [side 2]
Mass and charge balanced. Transport between compartments.
Compounds:
- PMF (MNXM01; mnx:PMF), H, charge 1, SMILES [H+]
- (6R)-5,10-methylene-5,6,7,8-tetrahydrofolate (MNXM1102150; chebi:15636), C20H21N7O6, charge -2, SMILES NC1=NC2=C(C(=O)N1)N1CN(C3=CC=C(C(=O)N[C@@H](CCC(=O)[O-])C(=O)[O-])C=C3)C[C@H]1CN2

The same reaction in each source database:
- BiGG: H+ [cytosol] + 5,10-Methylenetetrahydrofolate [cytosol] = H+ [extracellular] + 5,10-Methylenetetrahydrofolate [extracellular]
- BiGG: H+ [mitochondrion] + 5,10-Methylenetetrahydrofolate [mitochondrion] = H+ [cytosol] + 5,10-Methylenetetrahydrofolate [cytosol]
- ModelSEED: H+ [inside] + 5-10-Methylenetetrahydrofolate [inside] = H+ [outside] + 5-10-Methylenetetrahydrofolate [outside]
- VMH: h [extracellular] + 5,10-Methylenetetrahydrofolate [extracellular] => h [cytosol] + 5,10-Methylenetetrahydrofolate [cytosol]

Names: Transport by Pcet into Extracellular Space; 5,10-Methylenetetrahydrofolate uptake carrier, mitochondria; 5,10-Methylenetetrahydrofolate uptake carrier; R_MLTHFtm

Source identifiers: BiGG MLTHFte, BiGG MLTHFtm_1, ModelSEED rxn34512, VMH MLTHFte
MetaNetX MNXR101631
